A KEGG ortholog group

[Reactions catalysed]
* Glutarate + Succinyl-CoA <=> Glutaryl-CoA + Succinate (R13035)

[Pathways]
* Lysine degradation (map00310)
* Metabolic pathways (map01100)
* Microbial metabolism in diverse environments (map01120)

[Modules]
* Lysine degradation, bacteria, L-lysine => glutarate => succinate/acetyl-CoA (M00957)

This ortholog is glutaryl-CoA transferase.
KEGG ortholog K01041
Symbol: gcdG, caiB
EC: 2.8.3.-

[Genes in model organisms]
* Pseudomonas aeruginosa PAO1: PA0446

[Cross-references]
* COG: COG1804

[References]
* Thompson MG et al. Massively Parallel Fitness Profiling Reveals Multiple Novel Enzymes in Pseudomonas putida Lysine Metabolism. mBio 10:e02577-18 (2019) doi:10.1128/mBio.02577-18
* Thompson MG et al. Robust Characterization of Two Distinct Glutarate Sensing Transcription Factors of Pseudomonas putida l-Lysine Metabolism. ACS Synth Biol 8:2385-2396 (2019) doi:10.1021/acssynbio.9b00255
* Hu Y and Cronan JE. alpha-proteobacteria synthesize biotin precursor pimeloyl-ACP using BioZ 3-ketoacyl-ACP synthase and lysine catabolism. Nat Commun 11:5598 (2020) doi:10.1038/s41467-020-19251-5
